MNXR142694: SA biomass 6 without ions

Reaction: 20000 ADP + 20000 phosphate = BIOMASS + 4.01 GMP + 2.2 CMP + 2.39 UMP + 0.01 siroheme + 6.6 L-alanine + 1.22 N-acetyl-alpha-D-glucosamine 1-phosphate + 0.38 N-acetyl-D-glucosamine + 5.21 L-leucine + 1.78 UDP-N-acetyl-alpha-D-muramate + 0.01 Fe(II)-heme o + 1.45 L-histidine + 4.48 L-asparagine + 2.12 L-proline + 5.3 Glucosyl Phosphoglycerol (SA) + 0.01 putrescine + 0.01 spermidine + 0.23 D-Glucosamine 1-phosphate + 5.45 L-lysine + 4.48 L-aspartate + 2.54 L-threonine + 4.12 L-valine + 0.73 dTMP + 0.53 dCMP + 3.51 glycine + 0.01 Phosphatidylalanine SA2 + 0.01 Phosphatidylglycine SA2 + 0.01 Phosphatidylleucine SA2 + 0.15 Phosphatidyllysine SA2 + 8.72 L-glutamine + 20000 ATP + 0.76 dAMP + 2.86 Minor teichoic acid (acetylgalactosamine glucose phosphate, n=30) + 1.27 (2S,6S)-2,6-diaminopimelate + 3.11 AMP + 4.06 L-isoleucine + 0.6 dGMP + 2.6 L-serine + 0.79 L-cysteine + 1.94 L-methionine + 3.88 L-arginine + 9.68 L-glutamate + 1.27 L-tryptophan + 3.33 L-phenylalanine + 2.3 L-tyrosine + 0.42 1,2-Daicylglycerol (Saureus) + 2.31 Phosphatidylglycerol (Saureus) + 2.51 Cardiolipin (Saureus) + 0.012068 Diglucosyl-diacylglycerol (SA) 2 + 0.89 Phosphatidylethanolamine (Saureus) + 0.01 SA Free Fatty Acids + 20000 H2O
Not balanced or not checked.
Compounds:
- ADP (MNXM40333; chebi:456216), C10H12N5O10P2, charge -3, SMILES NC1=NC=NC2=C1N=CN2[C@@H]1O[C@H](COP(=O)([O-])OP(=O)([O-])[O-])[C@@H](O)[C@H]1O
- phosphate (MNXM9; chebi:43474), HO4P, charge -2, SMILES [H]OP(=O)([O-])[O-]
- BIOMASS (BIOMASS; mnx:BIOMASS)
- GMP (MNXM1101285; chebi:58115), C10H12N5O8P, charge -2, SMILES NC1=NC2=C(N=CN2[C@@H]2O[C@H](COP(=O)([O-])[O-])[C@@H](O)[C@H]2O)C(=O)N1
- CMP (MNXM1103302; chebi:60377), C9H12N3O8P, charge -2, SMILES NC1=NC(=O)N([C@@H]2O[C@H](COP(=O)([O-])[O-])[C@@H](O)[C@H]2O)C=C1
- UMP (MNXM1104823; chebi:57865), C9H11N2O9P, charge -2, SMILES O=C1C=CN([C@@H]2O[C@H](COP(=O)([O-])[O-])[C@@H](O)[C@H]2O)C(=O)N1
- siroheme (MNXM1104857; chebi:60052), C42H36FeN4O16, charge -8, SMILES C[C@@]1(CC(=O)[O-])C2=CC3=[N+]4C(=CC5=C(CCC(=O)[O-])C(CC(=O)[O-])=C6C=C7[C@@H](CCC(=O)[O-])[C@](C)(CC(=O)[O-])C8=[N+]7[Fe-2]4(N2C(=C8)[C@H]1CCC(=O)[O-])N56)C(CCC(=O)[O-])=C3CC(=O)[O-]
- L-alanine (MNXM1105732; chebi:57972), C3H7NO2, charge 0, SMILES C[C@H]([NH3+])C(=O)[O-]
- N-acetyl-alpha-D-glucosamine 1-phosphate (MNXM1105798; chebi:57776), C8H14NO9P, charge -2, SMILES CC(=O)N[C@H]1[C@@H](OP(=O)([O-])[O-])O[C@H](CO)[C@@H](O)[C@@H]1O
- N-acetyl-D-glucosamine (MNXM1105935; chebi:506227), C8H15NO6, charge 0, SMILES CC(=O)N[C@H]1C(O)O[C@H](CO)[C@@H](O)[C@@H]1O
- L-leucine (MNXM1106761; chebi:57427), C6H13NO2, charge 0, SMILES CC(C)C[C@H]([NH3+])C(=O)[O-]
- UDP-N-acetyl-alpha-D-muramate (MNXM1107410; chebi:70757), C20H28N3O19P2, charge -3, SMILES CC(=O)N[C@H]1[C@@H](OP(=O)([O-])OP(=O)([O-])OC[C@H]2O[C@@H](N3C=CC(=O)NC3=O)[C@H](O)[C@@H]2O)O[C@H](CO)[C@@H](O)[C@@H]1O[C@H](C)C(=O)[O-]
- Fe(II)-heme o (MNXM1107744; chebi:60530), C49H56FeN4O5, charge -2, SMILES C=CC1=C(C)C2=[N+]3C1=CC1=C(C)C(CCC(=O)[O-])=C4C=C5C(CCC(=O)[O-])=C(C)C6=[N+]5[Fe-2]3(N3C(=C6)C(C)=C([C@@H](O)CC/C=C(\C)CC/C=C(\C)CCC=C(C)C)C3=C2)N14
- L-histidine (MNXM1107769; chebi:57595), C6H9N3O2, charge 0, SMILES [NH3+][C@@H](CC1=CNC=N1)C(=O)[O-]
- L-asparagine (MNXM1107821; chebi:58048), C4H8N2O3, charge 0, SMILES NC(=O)C[C@H]([NH3+])C(=O)[O-]
- L-proline (MNXM114; chebi:60039), C5H9NO2, charge 0, SMILES O=C([O-])[C@@H]1CCC[NH2+]1
- Glucosyl Phosphoglycerol (SA) (MNXM11696; biggM:glcp_SA)
- putrescine (MNXM118; chebi:326268), C4H14N2, charge 2, SMILES [NH3+]CCCC[NH3+]
- spermidine (MNXM124; chebi:57834), C7H22N3, charge 3, SMILES [NH3+]CCCC[NH2+]CCC[NH3+]
- D-Glucosamine 1-phosphate (MNXM1364051; biggM:gam1p), C6H14NO8P, charge 0, SMILES [NH3+]C1C(OP(=O)([O-])O)OC(CO)C(O)C1O
- L-lysine (MNXM1364268; chebi:32551), C6H15N2O2, charge 1, SMILES [NH3+]CCCC[C@H]([NH3+])C(=O)[O-]
- L-aspartate (MNXM1364497; chebi:29991), C4H6NO4, charge -1, SMILES [NH3+][C@@H](CC(=O)[O-])C(=O)[O-]
- L-threonine (MNXM142; chebi:57926), C4H9NO3, charge 0, SMILES C[C@@H](O)[C@H]([NH3+])C(=O)[O-]
- L-valine (MNXM199; chebi:57762), C5H11NO2, charge 0, SMILES CC(C)[C@H]([NH3+])C(=O)[O-]
- dTMP (MNXM257; chebi:63528), C10H13N2O8P, charge -2, SMILES CC1=CN([C@H]2C[C@H](O)[C@@H](COP(=O)([O-])[O-])O2)C(=O)NC1=O
- dCMP (MNXM266; chebi:57566), C9H12N3O7P, charge -2, SMILES NC1=NC(=O)N([C@H]2C[C@H](O)[C@@H](COP(=O)([O-])[O-])O2)C=C1
- glycine (MNXM29; chebi:57305), C2H5NO2, charge 0, SMILES [NH3+]CC(=O)[O-]
- Phosphatidylalanine SA2 (MNXM3692; biggM:pala_SA2)
- Phosphatidylglycine SA2 (MNXM3695; biggM:pgly_SA2)
- Phosphatidylleucine SA2 (MNXM3696; biggM:pleu_SA2)
- Phosphatidyllysine SA2 (MNXM3697; biggM:plys_SA2)
- L-glutamine (MNXM37; chebi:58359), C5H10N2O3, charge 0, SMILES NC(=O)CC[C@H]([NH3+])C(=O)[O-]
- ATP (MNXM3; chebi:30616), C10H12N5O13P3, charge -4, SMILES NC1=NC=NC2=C1N=CN2[C@@H]1O[C@H](COP(=O)([O-])OP(=O)([O-])OP(=O)([O-])[O-])[C@@H](O)[C@H]1O
- dAMP (MNXM432; chebi:58245), C10H12N5O6P, charge -2, SMILES NC1=NC=NC2=C1N=CN2[C@H]1C[C@H](O)[C@@H](COP(=O)([O-])[O-])O1
- Minor teichoic acid (acetylgalactosamine glucose phosphate, n=30) (MNXM5305; biggM:tcam)
- (2S,6S)-2,6-diaminopimelate (MNXM644; chebi:57609), C7H14N2O4, charge 0, SMILES [NH3+][C@@H](CCC[C@H]([NH3+])C(=O)[O-])C(=O)[O-]
- AMP (MNXM728294; chebi:456215), C10H12N5O7P, charge -2, SMILES NC1=NC=NC2=C1N=CN2[C@@H]1O[C@H](COP(=O)([O-])[O-])[C@@H](O)[C@H]1O
- L-isoleucine (MNXM728337; chebi:58045), C6H13NO2, charge 0, SMILES CC[C@H](C)[C@H]([NH3+])C(=O)[O-]
- dGMP (MNXM736654; chebi:57673), C10H12N5O7P, charge -2, SMILES NC1=NC2=C(N=CN2[C@H]2C[C@H](O)[C@@H](COP(=O)([O-])[O-])O2)C(=O)N1
- L-serine (MNXM737787; chebi:33384), C3H7NO3, charge 0, SMILES [NH3+][C@@H](CO)C(=O)[O-]
- L-cysteine (MNXM738068; chebi:35235), C3H7NO2S, charge 0, SMILES [NH3+][C@@H](CS)C(=O)[O-]
- L-methionine (MNXM738804; chebi:57844), C5H11NO2S, charge 0, SMILES CSCC[C@H]([NH3+])C(=O)[O-]
- L-arginine (MNXM739527; chebi:32682), C6H15N4O2, charge 1, SMILES NC(=[NH2+])NCCC[C@H]([NH3+])C(=O)[O-]
- L-glutamate (MNXM741173; chebi:29985), C5H8NO4, charge -1, SMILES [NH3+][C@@H](CCC(=O)[O-])C(=O)[O-]
- L-tryptophan (MNXM741553; chebi:57912), C11H12N2O2, charge 0, SMILES [NH3+][C@@H](CC1=CNC2=C1C=CC=C2)C(=O)[O-]
- L-phenylalanine (MNXM741664; chebi:58095), C9H11NO2, charge 0, SMILES [NH3+][C@@H](CC1=CC=CC=C1)C(=O)[O-]
- L-tyrosine (MNXM76; chebi:58315), C9H11NO3, charge 0, SMILES [NH3+][C@@H](CC1=CC=C(O)C=C1)C(=O)[O-]
- 1,2-Daicylglycerol (Saureus) (MNXM91042; biggM:12dgr_SA)
- Phosphatidylglycerol (Saureus) (MNXM91683; biggM:pg_SA)
- Cardiolipin (Saureus) (MNXM92162; biggM:clpn_SA)
- Diglucosyl-diacylglycerol (SA) 2 (MNXM92278; biggM:dgdcg_SA2)
- Phosphatidylethanolamine (Saureus) (MNXM92561; biggM:pe_SA)
- SA Free Fatty Acids (MNXM92650; biggM:SA_FREE_FA)
- H2O (WATER; mnx:WATER), H2O, charge 0, SMILES [H]O[H]

The same reaction in each source database:
- BiGG BIOMASS_SA_6a (SA biomass 6 without ions): 20000 ADP C10H12N5O10P2 + 20000 H+ + 20000 Phosphate = BIOMASS + 1.27 LL-2,6-Diaminoheptanedioate + 0.38 N-Acetyl-D-glucosamine + 1.22 N-Acetyl-D-glucosamine 1-phosphate + 6.6 L-Alanine + 3.11 AMP C10H12N5O7P + 3.88 L-Arginine + 4.48 L-Asparagine + 4.48 L-Aspartate + 20000 ATP C10H12N5O13P3 + 2.2 CMP C9H12N3O8P + 0.79 L-Cysteine + 0.76 DAMP C10H12N5O6P + 0.53 DCMP C9H12N3O7P + 0.6 DGMP C10H12N5O7P + 0.73 DTMP C10H13N2O8P + 0.23 D-Glucosamine 1-phosphate + 8.72 L-Glutamine + 9.68 L-Glutamate + 3.51 Glycine + 4.01 GMP C10H12N5O8P + 20000 H2O H2O + 0.01 Heme O C49H56FeN4O5 + 1.45 L-Histidine + 4.06 L-Isoleucine + 5.21 L-Leucine + 5.45 L-Lysine + 1.94 L-Methionine + 3.33 L-Phenylalanine + 2.12 L-Proline + 0.01 Putrescine + 2.6 L-Serine + 0.01 Siroheme C42H36FeN4O16 + 0.01 Spermidine + 2.54 L-Threonine + 1.27 L-Tryptophan + 2.3 L-Tyrosine + 1.78 UDP-N-acetylmuramate + 2.39 UMP C9H11N2O9P + 4.12 L-Valine + 0.42 1,2-Daicylglycerol (Saureus) + 0.01 SA Free Fatty Acids + 2.51 Cardiolipin (Saureus) + 0.012068 Diglucosyl-diacylglycerol (SA) 2 + 5.3 Glucosyl Phosphoglycerol (SA) + 0.01 Phosphatidylalanine SA2 + 0.89 Phosphatidylethanolamine (Saureus) + 2.31 Phosphatidylglycerol (Saureus) + 0.01 Phosphatidylglycine SA2 + 0.01 Phosphatidylleucine SA2 + 0.15 Phosphatidyllysine SA2 + 2.86 Minor teichoic acid (acetylgalactosamine glucose phosphate, n=30)
